MNXR197207: RXN0-5226.c

Reaction: N-acetyl-beta-D-glucosaminyl-(1->4)-1,6-anhydro-N-acetyl-beta-D-muramate (MNXM12360) + H2O (WATER) = N-acetyl-beta-D-glucosamine (MNXM2138) + 1,6-anhydro-N-acetyl-beta-muramate (MNXM2453)
Mass and charge balanced.
Compounds:
- N-acetyl-beta-D-glucosaminyl-(1->4)-1,6-anhydro-N-acetyl-beta-D-muramate (MNXM12360; chebi:195209), C19H29N2O12, charge -1, SMILES CC(=O)N[C@H]1[C@H](O[C@H]2[C@H](O[C@H](C)C(=O)[O-])[C@@H](NC(C)=O)[C@@H]3OC[C@H]2O3)O[C@H](CO)[C@@H](O)[C@@H]1O
- H2O (WATER; mnx:WATER), H2O, charge 0, SMILES [H]O[H]
- N-acetyl-beta-D-glucosamine (MNXM2138; chebi:28009), C8H15NO6, charge 0, SMILES CC(=O)N[C@@H]1[C@@H](O)[C@H](O)[C@@H](CO)O[C@H]1O
- 1,6-anhydro-N-acetyl-beta-muramate (MNXM2453; chebi:58690), C11H16NO7, charge -1, SMILES CC(=O)N[C@H]1[C@@H]2OC[C@@H](O2)[C@@H](O)[C@@H]1O[C@H](C)C(=O)[O-]
EC numbers: 3.2.1.52 (beta-N-acetylhexosaminidase)

The same reaction in each source database:
- ModelSEED rxn26149 (RXN0-5226.c): H2O + N-acetyl-beta-D-glucosamine(anhydrous)-N-acetylmuramate = N-Acetyl-beta-D-glucosamine + 1,6-Anhydro-N-acetyl-beta-muramate
- ModelSEED rxn38527 (RXN0-5226.e): H2O + N-acetyl-beta-D-glucosamine(anhydrous)-N-acetylmuramate = N-Acetyl-beta-D-glucosamine + 1,6-Anhydro-N-acetyl-beta-muramate
